Bnip3l (MGI:MGI:1332659)
GO-CAM causal activity model. Organism: Mus musculus.

Annotated activities:
- Bnip3l has identical protein binding; input Bnip3l [physical interaction: PMID 9867803]
- Bnip3l acts causally upstream of or within negative regulation of programmed cell death [sequence orthology: GO_REF:0000008]
- Bnip3l acts causally upstream of or within positive regulation of macroautophagy [sequence orthology: GO_REF:0000008]
- Bnip3l acts causally upstream of or within cellular response to hypoxia [sequence orthology: GO_REF:0000008]
- Bnip3l acts causally upstream of or within positive regulation of apoptotic process [direct assay: PMID 9867803]
Other statements:
- Bnip3l (located in mitochondrion (part of brain)) [high throughput direct assay: PMID 14651853]
- Bnip3l (located in mitochondrion (part of liver)) [high throughput direct assay: PMID 14651853]
- Bnip3l (located in mitochondrion (part of metanephros)) [high throughput direct assay: PMID 14651853]
- Bnip3l (located in mitochondrion) [direct assay: PMID 9867803]